4 hydroxyphenylacetate catabolism in Escherichia coli HS
Subsystem of iEcHS_1320, a genome-scale metabolic model of Escherichia coli HS. It holds 9 reactions and 8 genes.

reaction | equation | compartment | EC | gene rule | PMID
HPA3MO: 4 hydroxyphenylacetate 3 monooxygenase nadh | 4-Hydroxyphenylacetate + H+ + Nicotinamide adenine dinucleotide - reduced + O2 -> 3-4-Dihydroxyphenylacetate + H2O + Nicotinamide adenine dinucleotide | cytosol | 1.14.14.9 | hpaC [EcHS_A4575] or hpaB [EcHS_A4576] | -
DHPDO: 3 4 dihydroxyphenylacetate 2 3 dioxygenase | 3-4-Dihydroxyphenylacetate + O2 -> 2-Hydroxy-5-carboxymethylmuconate-Semialdehyde + H+ | cytosol | 1.13.11.15 | hpaD [EcHS_A4582] | -
CMCMSAD: 4 carboxy 2 hydroxymuconate 6 semialdehyde dehydrogenase | 2-Hydroxy-5-carboxymethylmuconate-Semialdehyde + H2O + Nicotinamide adenine dinucleotide -> 5-Carboxymethyl-2-hydroxymuconate + 2 H+ + Nicotinamide adenine dinucleotide - reduced | cytosol | 1.1.1.312, 1.2.1.60 | hpaE [EcHS_A4583] | -
CMHMI: 5 carboxymethyl 2 hydroxymuconate delta isomerase | 5-Carboxymethyl-2-hydroxymuconate -> 5-Carboxy-2-oxohept-3-enedioate | cytosol | 5.3.3.10 | hpcD [EcHS_A4581] | -
OPTCCL: 5 carboxy 2 oxohept 3 enedioate decarboxylation | 5-Carboxy-2-oxohept-3-enedioate + H+ -> 2-Hydroxyhepta-2-4-dienedioate + CO2 | cytosol | - | hpaG [EcHS_A4584] | -
2HH24DDH: 2hh24dd hydratase | 2-Hydroxyhepta-2-4-dienedioate + H2O -> 4-Hydroxy-2-ketopimelate | cytosol | - | hpaH [EcHS_A4580] | -
4H2KPILY: 4h2kpi Lyase | 4-Hydroxy-2-ketopimelate -> Pyruvate + Succinic semialdehyde | cytosol | 4.1.2.52 | hpaI [EcHS_A4579] | -
4HOXPACMOF: 4 hydroxyphenylacetate 3 monooxygenase FADH2 | 4-Hydroxyphenylacetate + Flavin adenine dinucleotide reduced + O2 -> 3-4-Dihydroxyphenylacetate + Flavin adenine dinucleotide oxidized + H2O | cytosol | 1.14.14.9 | hpaB [EcHS_A4576] | -
FADRx_copy2: FAD reductase | Flavin adenine dinucleotide oxidized + H+ + Nicotinamide adenine dinucleotide - reduced -> Flavin adenine dinucleotide reduced + Nicotinamide adenine dinucleotide | cytosol | 1.5.1.37, 1.5.1.36, 1.5.1.45 | hpaC [EcHS_A4575] | -

Genes: hpaE, hpaD, hpaG, hpcD, hpaC, hpaB, hpaI, hpaH